Drug: Paranyline hydrochloride (USAN)
KEGG drug D05359

[Properties]
- Formula: C21H16N2. HCl
- Exact mass: 332.1080
- Mol weight: 332.82

[Efficacy]
- Anti-inflammatory

[Cross-references]
- CAS: 5585-60-4
- PubChem: 47207040
- LigandBox: D05359
- NIKKAJI: J244.713D
